EPCAM (epithelial cell adhesion molecule)
Signalling relations curated in SPIKE. Organism: Homo sapiens.

- Interacts with: MYO3A; LAIR1 (IP) [PMID 16189514]; CFTR (Y2H) [PMID 17145710]